Pathway figure: Synopsis of major pathways activating mTORC1
Paper: The impact of cow's milk-mediated mTORC1-signaling in the initiation and progression of prostate cancer. Bodo C Melnik, et al. Nutr Metab (Lond). 2012;9:74-74. PMC3499189, F2
Candidate Homo sapiens genes, from OCR of the figure and alias matching: IGF1, LAT, IGF1R, IRS1, TSC2, TSC1, RHEB

Caption: Synopsis of major pathways activating mTORC1. mTORC1 is activated by leucine, insulin, IGF-1 and glucose. The activating signals of the growth factors insulin and IGF-1 and the energy source glucose are mediated by attenuating the inhibitory function of TSC2 towards Rheb. The key amino acid leucine activates mTORC1 independent of the TSC2 pathway. Leucine stimulates Rag GTPase-mediated translocation of inactive mTORC1 to endosome/lysosome membranes enriched in activated Rheb. See list of abbreviations.
